Tpsab1 (MGI:MGI:96943)
GO-CAM causal activity model. Organism: Mus musculus.

Annotated activities:
- Tpsab1 acts causally upstream of or within negative regulation of blood coagulation [author statement supported by traceable reference: PMID 9395536]
- Tpsab1 acts causally upstream of or within proteolysis [direct assay: PMID 9395536]
- Tpsab1 has peptidase activity [direct assay: PMID 9395536]
Other statements:
- Tpsab1 (located in extracellular region (part of plasma)) [direct assay: PMID 9064323]
- Tpsab1 (located in mast cell granule) [direct assay: PMID 9395536]